Organism: Homo sapiens

Regulation collected from pathway and interaction resources:
MYC (Myc proto-oncogene protein) induces transcription of [this gene product] [DoRothEA-A, ExTRI, HTRIdb, TFactS, DoRothEA confidence A; PMID 12695333, 20170530]

Intercellular roles and location: intracellular, transmembrane

Target: HSP90AA2P
Identifier: Q14568
Protein name: Heat shock protein HSP 90-alpha A2